Automatic matches of the figure's words to Homo sapiens gene names (unchecked): BMP4, BMP5, GDF2, BMP15, BMP10, BMP1, BMP2, BMP3, BMP6, BMP7, BMP8B, GDF1, GDF5, GDF3, GDF7, BMP8A, GDF6

Caption: A proposed network for BMP signaling in regulating energy metabolism via ROS. Cytosolic reactive oxygen species (ROS) inhibit the glycolytic enzymes causing accumulation of upper glycolytic intermediates, and increase flux through the pentose phosphate pathway. ROS inhibit reactions in the mitochondria, including the TCA cycle and β-oxidation. ROS also activate autophagy. BMPs stimulate ROS production by inducing the nicotinamide adenine dinucleotide phosphate [NADPH] oxidase (NOX) family. BMPs also stimulate ROS production through cyclooxygenase (COX)-2.
Paper: Energy metabolism: A newly emerging target of BMP signaling in bone homeostasis. Jingwen Yang, et al. Bone. ;138:115467-115467. PMC7423769, Fig. 8
Pathway figure: Proposed network for BMP signaling in regulating energy metabolism via ROS
